methyl-O-4-beta-D-GlcA-(1->4)-alpha-D-GalA-(1->4)-beta-D-GlcA-(1->4)-beta-D-Glc-DolP (cpd33670) in ModelSEED biochemistry

formula C80H127O27P, charge -4, mass 1551.841; SMILES CO[C@H]1[C@H](O)[C@@H](O)[C@H](O[C@@H]2[C@H](O)[C@@H](O)[C@@H](O[C@H]3[C@H](O)[C@@H](O)[C@H](O[C@H]4[C@H](O)[C@@H](O)[C@@H](OP(=O)([O-])OCCC(C)CC/C=C(/C)CC/C=C(/C)CC/C=C(/C)CC/C=C(/C)CC/C=C(/C)CC/C=C(/C)CC/C=C(/C)CC/C=C(\C)CC/C=C(\C)CCCC(C)C)O[C@@H]4CO)O[C@@H]3C(=O)[O-])O[C@@H]2C(=O)[O-])O[C@@H]1C(=O)[O-]; InChIKey STBSADYLIZFQTB-UPWMNQQUSA-J

Synonyms: methyl-O-4-beta-D-GlcA-(1->4)-alpha-D-GalA-(1->4)-beta-D-GlcA-(1->4)-alpha-D-Glc-DolP; methyl-O-4-beta-D-glucuronosyl-(1->4)-alpha-D-galacturonosyl-(1->4)-beta-D-glucuronosyl-(1->4)-alpha-D-glucosyl-(C55 omega-saturated dolichyl phosphate); methyl-O-4-beta-D-glucuronosyl-(1->4)-alpha-D-galacturonosyl-(1->4)-beta-D-glucuronosyl-(1->4)-beta-D-glucosyl-(C55 omega-saturated dolichyl phosphate)

MetaCyc CPD-17889

Formed in:
- methyl-O-4-beta-D-GlcA-(1->4)-alpha-D-GalA-(1->4)-beta-D-GlcA-(1->4)-beta-D-Glc-DolP [inside] <=> methyl-O-4-beta-D-GlcA-(1->4)-alpha-D-GalA-(1->4)-beta-D-GlcA-(1->4)-beta-D-Glc-DolP [outside] (rxn41455)
- S-Adenosyl-L-methionine + beta-D-GlcA-(1->4)-alpha-D-GalA-(1->4)-beta-D-GlcA-(1->4)-beta-D-Glc-DolP <=> S-Adenosyl-homocysteine + H+ + methyl-O-4-beta-D-GlcA-(1->4)-alpha-D-GalA-(1->4)-beta-D-GlcA-(1->4)-beta-D-Glc-DolP (rxn46368)
Consumed in:
- Protein-L-Asparagine + methyl-O-4-beta-D-GlcA-(1->4)-alpha-D-GalA-(1->4)-beta-D-GlcA-(1->4)-beta-D-Glc-DolP <=> H+ + omega-saturated C55 dolichol phosphate + N-tetrasaccharide-protein-H-volcanii (rxn44564)